threonine racemase
Rhea reaction RHEA:13913

Enzyme classification: EC 5.1.1.6, threonine racemase
Equation: L-threonine = D-threonine
Left side:
- L-threonine [L-threonine zwitterion]: CHEBI:57926; formula C4H9NO3, charge 0; SMILES C[C@@H](O)[C@H]([NH3+])C(=O)[O-]
Right side:
- D-threonine [D-threonine zwitterion]: CHEBI:57757; formula C4H9NO3, charge 0; SMILES C[C@H](O)[C@@H]([NH3+])C(=O)[O-]
Reaction SMILES (left to right): C[C@@H](O)[C@H]([NH3+])C(=O)[O-]>>C[C@H](O)[C@@H]([NH3+])C(=O)[O-]
Status: approved, chemically balanced.
Gene Ontology function: GO:0018114 threonine racemase activity
Cross-references: MetaCyc THREONINE-RACEMASE-RXN; KEGG R01467
Comment: Published in: Amos, H. A racemase for threonine in Escherichia coli. J. Am. Chem. Soc. 76 (1954) 3858.
Specific form of: an L-alpha-amino acid = a D-alpha-amino acid (RHEA:18317)

Enzymes curated in Swiss-Prot (1 proteins, 1 organisms):
- Pyrococcus horikoshii (strain ATCC 700860 / DSM 12428 / JCM 9974 / NBRC 100139 / OT-3): PH0138, Broad substrate specificity amino-acid racemase (O57878; experimental; PMID:28343923)

Literature: PMID:28343923
